probable two-component response regulator (PA2881)

Organism: Pseudomonas aeruginosa PAO1
Location: Cytoplasmic
General function: phosphorelay signal transduction system